SynGO synapse annotation of Dvl3
Organism: Mus musculus
Type: Gene Ontology causal activity model
Rationale: Fig.1: "Distribution of Wnt signaling proteins in the mouse hippocampus" - "Puncta of Wnt3a and Frizzled-4 signals showed extensive co-localizations with PSD-95 (Fig. 1, b-d and f-h), indicating their localization at the synaptic regions. As Frizzled-4 physically interacts with PSD-95 (39), this Wnt receptor is most likely localized on the post-synaptic membrane. Dishevelled-3 puncta overlapped with PSD-95 to a lesser extent (Fig. 1, j-l), whereas β-catenin displayed a more diffused pattern with signal clusters (Fig. 1, n-p), which is consistent with previous studies (40). These results suggest that Wnt signaling operates at hippocampal synapses.". Experimental description: - "Hippocampal slices (400 μm) were prepared from 3-4-week mice..." - Species of recombinant Wnt3a used in Fig.5 is not stated in the paper.
Gene products: Dvl3

Annotated activities:
1. activity of Dvl3 [confocal microscopy, immunodetection assay: PMID 16501258]
   occurs in: synapse (part of glutamatergic synapse (part of hippocampal formation)) [PMID 16501258]